Transcription factor: NKX3-2 (NK3 homeobox 2)
Organism: Homo sapiens
Source: CollecTRI
Content: signed transcription factor to target gene interactions collected from curated and text-mined resources

Activated targets (1):
- SOX9 (SRY-box transcription factor 9): GEREDB; PMID 12154128

Repressed targets (2):
- PAX3 (paired box 3): ExTRI, GEREDB, NTNU curated; PMID 18796301, 22768305
- RUNX2 (RUNX family transcription factor 2): ExTRI, GEREDB, GOA, NTNU curated; PMID 15703179, 19306868

Targets with no sign in the literature, counted as activated by default (5):
- BMP4 (bone morphogenetic protein 4): GEREDB; PMID 11180960
- COL10A1 (collagen type X alpha 1 chain): ExTRI, GEREDB; PMID 19306868
- GDF5 (growth differentiation factor 5): GEREDB; PMID 12588851
- NKX3-2 (NK3 homeobox 2): ExTRI; PMID 12490554, 22768305
- WNT5A (Wnt family member 5A): GEREDB; PMID 11180960
